One subsystem of Feist2007_EcMetabol_flux1 (BioModels MODEL3023609334), a genome-scale metabolic model of Escherichia coli: 105 reactions and 74 genes.

1. silver transport out via proton antiport
   silver [cytosol] + H [extra_organism] → H [cytosol] + silver [extra_organism]
   Genes: cusC and cusF and cusB and cusA

2. aerobactin reductase
   2 Aerobactin + FADH2 → 2 aerobactin minus Fe3 + FAD + 2 Fe2 + 2 H  (cytosol)

3. aerobactin secretion to periplasm
   aerobactin minus Fe3 [cytosol] + H [periplasm] → H [cytosol] + aerobactin minus Fe3 [periplasm]

4. iron Fe2 transport out via proton antiport periplasm
   Fe2 [cytosol] + H [periplasm] → H [cytosol] + Fe2 [periplasm]
   Genes: fieF

5. iron II transport via ABC system periplasm
   ATP [cytosol] + H2O [cytosol] + Fe2 [periplasm] → ADP [cytosol] + Fe2 [cytosol] + H [cytosol] + Phosphate [cytosol]
   Genes: feoB

6. iron II transport in via proton symport periplasm
   Fe2 [periplasm] + H [periplasm] → Fe2 [cytosol] + H [cytosol]
   Genes: mntH

7. iron 2 transport in via permease no H
   Fe2 [periplasm] → Fe2 [cytosol]
   Genes: zupT

8. ferroxidase, EC 1.16.3.1
   4 Fe2 + 4 H + O2 → 4 Fe3 + 2 H2O  (periplasm)
   Genes: cueO

9. iron III transport via ABC system periplasm to cytoplasm, EC 3.6.3.30
   ATP [cytosol] + H2O [cytosol] + Fe3 [periplasm] → ADP [cytosol] + Fe3 [cytosol] + H [cytosol] + Phosphate [cytosol]

10. aerobactin reductase
   2 Aerobactin + Reduced FMN → 2 aerobactin minus Fe3 + 2 Fe2 + FMN + 2 H  (cytosol)

11. aerobactin reductase
   2 Aerobactin + Reduced riboflavin → 2 aerobactin minus Fe3 + 2 Fe2 + 2 H + Riboflavin  (cytosol)

12. aerobactin Fe loading reaction spontaneous
   aerobactin minus Fe3 + Fe3 → Aerobactin  (extra_organism)
   Genes: none (spontaneous)

13. arsenate reductase, EC 1.20.4.1
   arsenate + 2 Reduced glutathione → arsenite + Oxidized glutathione + H2O  (cytosol)
   Genes: arsC and grxB

14. calcium Ca2 transport out via proton antiport periplasm
   Calcium [cytosol] + H [periplasm] → H [cytosol] + Calcium [periplasm]
   Genes: chaA

15. calcium sodium antiporter 11
   Calcium [cytosol] + Sodium [periplasm] ⇌ Sodium [cytosol] + Calcium [periplasm]
   Genes: yrbG

16. chloride transport out via proton antiport 21 periplasm
   H [cytosol] + 2 Chloride [periplasm] → 2 Chloride [cytosol] + H [periplasm]
   Genes: clcA or clcB

17. Cobalt Co2 ABC transporter periplasm
   ATP [cytosol] + Co2 [cytosol] + H2O [cytosol] → ADP [cytosol] + H [cytosol] + Phosphate [cytosol] + Co2 [periplasm]
   Genes: zntA

18. cobalt Co2 transport out via proton antiport periplasm
   Co2 [cytosol] + H [periplasm] → H [cytosol] + Co2 [periplasm]
   Genes: fieF or zitB

19. cobalt transport in via permease no H
   Co2 [periplasm] → Co2 [cytosol]
   Genes: zupT or corA

20. coprogen Fe III reductase
   2 coprogen + FADH2 → 2 coprogen unloaded no Fe III + FAD + 2 Fe2 + 2 H  (cytosol)

21. coprogen unloaded secretion
   coprogen unloaded no Fe III [cytosol] + H [periplasm] → H [cytosol] + coprogen unloaded no Fe III [periplasm]

22. coprogen unloaded secretion extracellular
   coprogen unloaded no Fe III [periplasm] + H [periplasm] → H [cytosol] + coprogen unloaded no Fe III [extra_organism]

23. coprogen Fe loading reaction spontaneaous
   coprogen unloaded no Fe III + Fe3 → coprogen  (extra_organism)
   Genes: none (spontaneous)

24. coprogen Fe III reductase
   2 coprogen + Reduced FMN → 2 coprogen unloaded no Fe III + 2 Fe2 + FMN + 2 H  (cytosol)

25. coprogen Fe III reductase
   2 coprogen + Reduced riboflavin → 2 coprogen unloaded no Fe III + 2 Fe2 + 2 H + Riboflavin  (cytosol)

26. Copper Cu 1 ABC transporter periplasm, EC 3.6.3.54
   ATP [cytosol] + Cu [cytosol] + H2O [cytosol] → ADP [cytosol] + H [cytosol] + Phosphate [cytosol] + Cu [periplasm]
   Genes: copA

27. Cuprous Oxidase Cu1, EC 1.16.3
   4 Cu + 4 H + O2 → 4 Cu2 + 2 H2O  (periplasm)
   Genes: cueO

28. copper transport in via permease no H
   Cu2 [periplasm] → Cu2 [cytosol]
   Genes: zupT

29. Copper Cu2 ABC transporter periplasm, EC 3.6.3, 3.6.3.4
   ATP [cytosol] + Cu2 [cytosol] + H2O [cytosol] → ADP [cytosol] + H [cytosol] + Phosphate [cytosol] + Cu2 [periplasm]
   Genes: zntA

30. Cyanide sulfurtransferase periplasmic, EC 2.8.1.1
   Hydrogen cyanide CHN + Thiosulfate → H + Sulfite + Thiocyanate CNS  (periplasm)
   Genes: pspE

31. FMNH2 dependent monooxygenase, EC 1.14.14.5
   Reduced FMN + Isethionic acid + O2 → FMN + Glycolaldehyde + H + H2O + Sulfite  (cytosol)
   Genes: ssuD

32. FMNH2 dependent monooxygenase methanesulfonate, EC 1.14.14.34, 1.14.14.5, 1.14.14.
   Reduced FMN + methanesulfonate + O2 → Formaldehyde + FMN + H + H2O + Sulfite  (cytosol)
   Genes: ssuD

33. FMNH2 dependent monooxygenase ethanesulfonate
   ethanesulfonate + Reduced FMN + O2 → Acetaldehyde + FMN + H + H2O + Sulfite  (cytosol)
   Genes: ssuD

34. FMNH2 dependent monooxygenase butanesulfonate, EC 1.14.14.5
   butanesulfonate + Reduced FMN + O2 → Butanal + FMN + H + H2O + Sulfite  (cytosol)
   Genes: ssuD

35. FMNH2 dependent monooxygenase sulfoacetate
   Reduced FMN + O2 + sulfoacetate → FMN + Glyoxylate + H + H2O + Sulfite  (cytosol)
   Genes: ssuD

36. iron transport from ferric dicitrate via ABC system periplasm
   ATP [cytosol] + H2O [cytosol] + Fe III dicitrate [periplasm] → ADP [cytosol] + 2 Citrate [cytosol] + Fe3 [cytosol] + H [cytosol] + Phosphate [cytosol]
   Genes: fecB and fecC and fecD and fecE

37. ferric 2 3 dihydroxybenzoylserine transport via ABC system periplasm
   ATP [cytosol] + H2O [cytosol] + ferric 2 3 dihydroxybenzoylserine [periplasm] → ADP [cytosol] + ferric 2 3 dihydroxybenzoylserine [cytosol] + H [cytosol] + Phosphate [cytosol]
   Genes: fepB and fepC and fepD and fepG

38. release of Fe III from ferric 2 3 dihydroxybenzoylserine
   ferric 2 3 dihydroxybenzoylserine → 2 3 dihydroxybenzoylserine + Fe3  (cytosol)

39. ferric dicitrate transport via ABC system periplasm
   ATP [cytosol] + H2O [cytosol] + Fe III hydroxamate [periplasm] → ADP [cytosol] + Fe III hydroxamate [cytosol] + H [cytosol] + Phosphate [cytosol]
   Genes: fhuB and fhuC and fhuD

40. Fe III hydroxamate reductase
   FADH2 + 2 Fe III hydroxamate → FAD + 2 Fe2 + 2 Fe III hydoxamate unloaded + 2 H  (cytosol)

41. Fe III hydroxamate unloaded secretion
   Fe III hydoxamate unloaded [cytosol] + H [periplasm] → H [cytosol] + Fe III hydoxamate unloaded [periplasm]

42. Fe III hydroxamate unloaded secretion extracellular
   Fe III hydoxamate unloaded [periplasm] + H [periplasm] → H [cytosol] + Fe III hydoxamate unloaded [extra_organism]

43. Fe III hydroxamate Fe loading reaction spontaneaous
   Fe3 + Fe III hydoxamate unloaded → Fe III hydroxamate  (extra_organism)
   Genes: none (spontaneous)

44. Fe III hydroxamate reductase
   2 Fe III hydroxamate + Reduced FMN → 2 Fe2 + 2 Fe III hydoxamate unloaded + FMN + 2 H  (cytosol)

45. Fe III hydroxamate reductase
   2 Fe III hydroxamate + Reduced riboflavin → 2 Fe2 + 2 Fe III hydoxamate unloaded + 2 H + Riboflavin  (cytosol)

46. ferrichrome transport via ABC system periplasm, EC 3.6.3.34
   ATP [cytosol] + H2O [cytosol] + Ferrichrome [periplasm] → ADP [cytosol] + Ferrichrome [cytosol] + H [cytosol] + Phosphate [cytosol]
   Genes: fhuB and fhuC and fhuD

47. Ferrichrome reductase
   FADH2 + 2 Ferrichrome → FAD + 2 Fe2 + 2 Ferrichrome minus Fe III + 2 H  (cytosol)

48. ferrichrome minus Fe secretion to periplasm
   Ferrichrome minus Fe III [cytosol] + H [periplasm] → H [cytosol] + Ferrichrome minus Fe III [periplasm]

49. ferrichrome minus Fe secretion to extracellular
   Ferrichrome minus Fe III [periplasm] + H [periplasm] → H [cytosol] + Ferrichrome minus Fe III [extra_organism]

50. ferrichrome Fe III loading reaction spontaneous
   Fe3 + Ferrichrome minus Fe III → Ferrichrome  (extra_organism)
   Genes: none (spontaneous)

51. Ferrichrome reductase
   2 Ferrichrome + Reduced FMN → 2 Fe2 + 2 Ferrichrome minus Fe III + FMN + 2 H  (cytosol)

52. Ferrichrome reductase
   2 Ferrichrome + Reduced riboflavin → 2 Fe2 + 2 Ferrichrome minus Fe III + 2 H + Riboflavin  (cytosol)

53. Fe enterobactin transport via ABC system periplasm, EC 3.6.3.34
   ATP [cytosol] + H2O [cytosol] + Fe enterobactin [periplasm] → ADP [cytosol] + Fe enterobactin [cytosol] + H [cytosol] + Phosphate [cytosol]
   Genes: fepB and fepC and fepD and fepG

54. Enterochelin Esterase Fe containing
   Fe enterobactin + 3 H2O → 3 2 3 dihydroxybenzoylserine + Fe3 + 3 H  (cytosol)
   Genes: fes

55. Fe enterobactin reduction Fe III unloading
   FADH2 + 2 Fe enterobactin → 2 Enterochelin + FAD + 2 Fe2 + 2 H  (cytosol)

56. Enterochelin Esterase, EC 3.1.1
   Enterochelin + 3 H2O → 3 2 3 dihydroxybenzoylserine + 3 H  (cytosol)
   Genes: fes

57. Fe enterobactin reduction Fe III unloading
   2 Fe enterobactin + Reduced FMN → 2 Enterochelin + 2 Fe2 + FMN + 2 H  (cytosol)

58. Fe enterobactin reduction Fe III unloading
   2 Fe enterobactin + Reduced riboflavin → 2 Enterochelin + 2 Fe2 + 2 H + Riboflavin  (cytosol)

59. enterochelin transport secretion periplasm
   Enterochelin [periplasm] + H [periplasm] → H [cytosol] + Enterochelin [extra_organism]

60. enterobactin Fe III binding spontaneous
   Enterochelin + Fe3 → Fe enterobactin  (extra_organism)
   Genes: none (spontaneous)

61. ferroxamine transport via ABC system periplasm
   ATP [cytosol] + H2O [cytosol] + ferroxamine [periplasm] → ADP [cytosol] + ferroxamine [cytosol] + H [cytosol] + Phosphate [cytosol]
   Genes: fhuB and fhuC and fhuD

62. ferroxamine reductase
   FADH2 + 2 ferroxamine → FAD + 2 Fe2 + 2 ferroxamine minus Fe 3 + 2 H  (cytosol)

63. ferroxamine minus Fe3 secretion to periplasm
   ferroxamine minus Fe 3 [cytosol] + H [periplasm] → H [cytosol] + ferroxamine minus Fe 3 [periplasm]

64. ferroxamine minus Fe3 secretion to extracellular
   ferroxamine minus Fe 3 [periplasm] + H [periplasm] → H [cytosol] + ferroxamine minus Fe 3 [extra_organism]

65. ferroxamine Fe3 loading reaction spontaneous
   Fe3 + ferroxamine minus Fe 3 → ferroxamine  (extra_organism)
   Genes: none (spontaneous)

66. ferroxamine reductase
   2 ferroxamine + Reduced FMN → 2 Fe2 + 2 ferroxamine minus Fe 3 + FMN + 2 H  (cytosol)

67. ferroxamine reductase
   2 ferroxamine + Reduced riboflavin → 2 Fe2 + 2 ferroxamine minus Fe 3 + 2 H + Riboflavin  (cytosol)

68. Hydrogen sulfide oxidation
   Hydrogen sulfide + 2 O2 → 2 H + Sulfate  (cytosol)

69. Mercury Hg2 ABC transporter periplasm
   ATP [cytosol] + H2O [cytosol] + Hg2 [cytosol] → ADP [cytosol] + H [cytosol] + Phosphate [cytosol] + Hg2 [periplasm]
   Genes: zntA

70. mercury Hg2 transport out via proton antiport periplasm
   Hg2 [cytosol] + H [periplasm] → H [cytosol] + Hg2 [periplasm]
   Genes: fieF

71. magnesium Mg2 transport inout via proton antiport periplasm
   2 H [cytosol] + magnesium [periplasm] ⇌ magnesium [cytosol] + 2 H [periplasm]

72. magnesium 2 transport in via diffusion
   magnesium [periplasm] → magnesium [cytosol]
   Genes: corA

73. Magnesium Mg2 ABC transporter ubtake periplasm, EC 3.6.3.2
   ATP [cytosol] + H2O [cytosol] + magnesium [periplasm] → ADP [cytosol] + H [cytosol] + magnesium [cytosol] + Phosphate [cytosol]
   Genes: mgtA

74. molybdate transport via ABC system periplasm, EC 3.6.3.29
   ATP [cytosol] + H2O [cytosol] + Molybdate [periplasm] → ADP [cytosol] + H [cytosol] + Molybdate [cytosol] + Phosphate [cytosol]
   Genes: (cysA and cysP and cysU and cysW) or (modA and modB and modC) or (cysA and cysU and cysW and sbp)

75. nitrious oxide transport diffusion
   Nitrous oxide [periplasm] ⇌ Nitrous oxide [cytosol]
   Genes: none (spontaneous)

76. sodium proton antiporter HNA is 15 periplasm
   2 Sodium [cytosol] + 3 H [periplasm] → 3 H [cytosol] + 2 Sodium [periplasm]
   Genes: nhaB

77. sodium proton antiporter HNA is 2 periplasm
   Sodium [cytosol] + 2 H [periplasm] → 2 H [cytosol] + Sodium [periplasm]
   Genes: nhaA

78. sodium transport out via proton antiport cytoplasm to periplasm
   Sodium [cytosol] + H [periplasm] → H [cytosol] + Sodium [periplasm]
   Genes: mdfA or chaA

79. ammonia reversible transport periplasm
   Ammonium [periplasm] ⇌ Ammonium [cytosol]
   Genes: amtB (can also be spontaneous)

80. NO transport diffusion
   Nitric oxide NO [periplasm] ⇌ Nitric oxide NO [cytosol]
   Genes: none (spontaneous)

81. o2 transport via diffusion periplasm
   O2 [periplasm] ⇌ O2 [cytosol]
   Genes: none (spontaneous)

82. phosphate reversible transport via symport periplasm
   H [periplasm] + Phosphate [periplasm] ⇌ H [cytosol] + Phosphate [cytosol]
   Genes: pitB or pitA

83. phosphate transport via ABC system uptake periplasm, EC 3.6.3.27
   ATP [cytosol] + H2O [cytosol] + Phosphate [periplasm] → ADP [cytosol] + H [cytosol] + 2 Phosphate [cytosol]
   Genes: pstA and pstB and pstC and pstS

84. SO2 transport via diffusion periplasm
   sulfur dioxide [periplasm] ⇌ sulfur dioxide [cytosol]
   Genes: none (spontaneous)

85. sulfate transport via ABC system periplasm, EC 3.6.3.25
   ATP [cytosol] + H2O [cytosol] + Sulfate [periplasm] → ADP [cytosol] + H [cytosol] + Phosphate [cytosol] + Sulfate [cytosol]
   Genes: (cysA and cysU and cysW and sbp) or (modA and modB and modC) or (cysA and cysP and cysU and cysW)

86. thiosulfate transport via ABC system periplasm, EC 3.6.3.25
   ATP [cytosol] + H2O [cytosol] + Thiosulfate [periplasm] → ADP [cytosol] + H [cytosol] + Phosphate [cytosol] + Thiosulfate [cytosol]
   Genes: (cysA and cysP and cysU and cysW) or (cysA and cysU and cysW and sbp)

87. tungstate transport via ABC system periplasm, EC 3.6.3.55
   ATP [cytosol] + H2O [cytosol] + tungstate [periplasm] → ADP [cytosol] + H [cytosol] + Phosphate [cytosol] + tungstate [cytosol]
   Genes: modA and modB and modC

88. Cadmium Cd2 ABC transporter periplasm, EC 3.6.3.3, 3.6.3.46
   ATP [cytosol] + Cadmium [cytosol] + H2O [cytosol] → ADP [cytosol] + H [cytosol] + Phosphate [cytosol] + Cadmium [periplasm]
   Genes: zntA

89. cadmium 2 transport in via permease no H
   Cadmium [periplasm] → Cadmium [cytosol]
   Genes: zupT

90. cadmium Cd2 transport out via proton antiport periplasm
   Cadmium [cytosol] + H [periplasm] → H [cytosol] + Cadmium [periplasm]
   Genes: zitB or fieF

91. Potassium ABC transporter periplasm, EC 3.6.3.10, 3.6.3.12
   ATP [cytosol] + H2O [cytosol] + potassium [periplasm] → ADP [cytosol] + H [cytosol] + potassium [cytosol] + Phosphate [cytosol]
   Genes: kdpA and kdpB and kdpC

92. potassium transport out via proton antiport periplasm
   potassium [cytosol] + H [periplasm] → H [cytosol] + potassium [periplasm]
   Genes: kefB or kefC or chaA or mdfA

93. potassium transport in via proton symport periplasm
   H [periplasm] + potassium [periplasm] → H [cytosol] + potassium [cytosol]
   Genes: kch or (sapD and trkA and trkG) or kup or (sapD and trkA and trkH)

94. manganese Mn2 transport out via proton antiport periplasm
   Mn2 [cytosol] + H [periplasm] → H [cytosol] + Mn2 [periplasm]
   Genes: fieF or zitB

95. manganese transport in via permease no H
   Mn2 [periplasm] → Mn2 [cytosol]
   Genes: zupT

96. Nickle Ni2 ABC transporter periplasm, EC 3.6.3.24
   ATP [cytosol] + H2O [cytosol] + nickel [cytosol] → ADP [cytosol] + H [cytosol] + Phosphate [cytosol] + nickel [periplasm]
   Genes: zntA

97. nickel 2 transport in via permease no H
   nickel [periplasm] → nickel [cytosol]
   Genes: corA

98. nickle Ni2 transport out via proton antiport periplasm
   nickel [cytosol] + H [periplasm] → H [cytosol] + nickel [periplasm]
   Genes: fieF or zitB

99. nickel transport via ABC system uptake periplasm, EC 3.6.3.24
   ATP [cytosol] + H2O [cytosol] + nickel [periplasm] → ADP [cytosol] + H [cytosol] + nickel [cytosol] + Phosphate [cytosol]
   Genes: mgtA or (nikA and nikB and nikC and nikD and nikE)

100. nitrite transport in via proton symport reversible periplasm
   H [periplasm] + Nitrite [periplasm] ⇌ H [cytosol] + Nitrite [cytosol]
   Genes: narK or nirC

101. nitrate transport in via nitrite antiport periplasm
   Nitrite [cytosol] + Nitrate [periplasm] → Nitrate [cytosol] + Nitrite [periplasm]
   Genes: narK or narU

102. Zinc Zn2 ABC transporter periplasm, EC 3.6.3.5
   ATP [cytosol] + H2O [cytosol] + Zinc [cytosol] → ADP [cytosol] + H [cytosol] + Phosphate [cytosol] + Zinc [periplasm]
   Genes: zntA

103. zinc transport in via permease no H
   Zinc [periplasm] → Zinc [cytosol]
   Genes: zupT

104. zinc Zn2 transport out via proton antiport periplasm
   Zinc [cytosol] + H [periplasm] → H [cytosol] + Zinc [periplasm]
   Genes: zitB or fieF

105. zinc Zn2 transport via ABC system periplasm, EC 3.6.3.5
   ATP [cytosol] + H2O [cytosol] + Zinc [periplasm] → ADP [cytosol] + H [cytosol] + Phosphate [cytosol] + Zinc [cytosol]
   Genes: znuA and znuB and znuC

Genes: cusC, cusF, cusB, cusA, arsC, grxB, chaA, yrbG, zntA, zitB, fieF, zupT, clcA, clcB, corA, cueO, copA, pspE, fes, ssuD, feoB, mntH, fecB, fecC, fecD, fecE, fepB, fepC, fepD, fepG, fhuB, fhuC, fhuD, kdpA, kdpB, kdpC, kch, sapD, trkA, trkG, kup, trkH, kefB, kefC, mdfA, mgtA, cysA, cysP, cysU, cysW, modA, modB, modC, sbp, nhaB, nhaA, amtB, nikA, nikB, nikC, nikD, nikE, narK, nirC, narU, pitB, pitA, pstA, pstB, pstC, pstS, znuA, znuB, znuC

Subsystem: Inorganic Ion Transport and Metabolism